Relations of Homo sapiens KHNYN in Comparative Toxicogenomics Database, through Pathway Commons

KHNYN is affected by 2,3,7,8-tetrachlorodibenzodioxine [PMID 21632981, 26238291]; FR900359 [PMID 37730182]; N(alpha)-methyl-L-tryptophan [PMID 31054353]; acrolein [PMID 32699268]; aflatoxin B1 [PMID 27153756]; all-trans-retinoic acid [PMID 23724009]; alpha-pinene [PMID 32699268]; atrazine [PMID 22378314]; benzene [PMID 19162166]; benzo[a]pyrene [PMID 22316170, 26238291, 27901495]; bisphenol A [PMID 36232920]; butanal [PMID 26079696]; carbamazepine [PMID 25979313]; cyclosporin A [PMID 25562108]; mercury dichloride [PMID 37172713]; niclosamide [PMID 36318118]; ozone [PMID 32699268]; quercetin [PMID 21632981]; tert-butyl hydroperoxide [PMID 15336504]; valproic acid [PMID 24935251, 25979313, 29154799]; volatile organic compound [PMID 32699268].